Geranic acid (cpd15165) in ModelSEED biochemistry

formula C10H15O2, charge -1, mass 167.0; SMILES CC(C)=CCC/C(C)=C/C(=O)[O-]; InChIKey ZHYZQXUYZJNEHD-VQHVLOKHSA-M

Synonyms: (2E)-3,7-dimethyl-2,6-octadienoate; (2E)-3,7-dimethyl-2,6-octadienoic acid; (2E)-3,7-dimethylocta-2,6-dienoate; (E)-3,7-dimethylocta-2,6-dienoate; 3,7-Dimethylocta-2,6-dienoate; 3,7-dimethyl-2,6-octadienoic acid; Geranate; geranate

KEGG C16461; MetaCyc CPD-7618; ChEBI 67260

Formed in:
- H2O + NAD + Geranial => NADH + 2 H+ + Geranic acid (rxn07875, EC 1.2.1.-, 1.2.1.86)
- H2O + trans-Geranyl-CoA => CoA + H+ + Geranic acid (rxn07886, EC 2.8.3.-)
- H2O + O2 + Geranial => H2O2 + H+ + Geranic acid (rxn24605, EC 1.2.3.1)
- Geranic acid [outside] <=> Geranic acid [inside] (rxn29358)
- O2 + Geranial => H2O2 + Geranic acid (rxn30946)
- H2O + NADP + Geranial => NADPH + 2 H+ + Geranic acid (rxn38037, EC 1.2.1.5)